leukotriene E4(out) = leukotriene E4(in)
Rhea reaction RHEA:72747

Left side:
- leukotriene E4 [leukotriene E4(1−)] (outside): CHEBI:57462; formula C23H36NO5S, charge -1; SMILES CCCCC/C=C\C/C=C\C=C\C=C\[C@@H](SC[C@H]([NH3+])C(=O)[O-])[C@@H](O)CCCC(=O)[O-]
Right side:
- leukotriene E4 [leukotriene E4(1−)] (inside): CHEBI:57462; formula C23H36NO5S, charge -1; SMILES CCCCC/C=C\C/C=C\C=C\C=C\[C@@H](SC[C@H]([NH3+])C(=O)[O-])[C@@H](O)CCCC(=O)[O-]
Reaction SMILES (left to right): CCCCC/C=C\C/C=C\C=C\C=C\[C@@H](SC[C@H]([NH3+])C(=O)[O-])[C@@H](O)CCCC(=O)[O-]>>CCCCC/C=C\C/C=C\C=C\C=C\[C@@H](SC[C@H]([NH3+])C(=O)[O-])[C@@H](O)CCCC(=O)[O-]
Status: approved, transport across a membrane, chemically balanced.

Enzymes curated in Swiss-Prot (1 proteins, 1 organisms):
- Homo sapiens (Human): SLCO1B1, Solute carrier organic anion transporter family member 1B1 (Q9Y6L6; experimental; PMID:10358072)

Literature: PMID:10358072
